MNXR202109: reaction in the MetaNetX namespace

Reaction: [(1'E)-5'-(3',3'-dimethyloxiran-2'-yl)-3'-hydroxy-3'-methylpent-1'-en-1'-yl]-quinolinone B = (1'E,3'E)-5-(3,3-dimethyloxiran-2-yl)-3-methylhexa-1,3-dienyl-quinolinone B + H2O
Mass and charge balanced.
Compounds:
- [(1'E)-5'-(3',3'-dimethyloxiran-2'-yl)-3'-hydroxy-3'-methylpent-1'-en-1'-yl]-quinolinone B (MNXM1378077; chebi:193079), C27H33NO7, charge 0, SMILES COC1=CC=C([C@@]2(O)C3=C(C=CC(/C=C/C(C)(O)CCC4OC4(C)C)=C3O)NC(=O)[C@@H]2OC)C=C1
- (1'E,3'E)-5-(3,3-dimethyloxiran-2-yl)-3-methylhexa-1,3-dienyl-quinolinone B (MNXM1378311; chebi:193561), C27H31NO6, charge 0, SMILES COC1=CC=C([C@@]2(O)C3=C(C=CC(/C=C/C(C)=C/CC4OC4(C)C)=C3O)NC(=O)[C@@H]2OC)C=C1
- H2O (WATER; mnx:WATER), H2O, charge 0, SMILES [H]O[H]

The same reaction in each source database:
- MetaCyc RXN-23342: (4E)-1-(3,3-dimethyloxiran-2-yl)-3-hydroxy-3-methylhex-4-en-6-yl-quinolinone B => (2E,4E)-1-(3,3-dimethyloxiran-2-yl)-3-methylhex-2,4-dien-6-yl-quinolinone B + H2O
- Rhea 74507: [(1'E)-5'-(3',3'-dimethyloxiran-2'-yl)-3'-hydroxy-3'-methylpent-1'-en-1'-yl]-quinolinone B = (1'E,3'E)-5-(3,3-dimethyloxiran-2-yl)-3-methylhexa-1,3-dienyl-quinolinone B + H2O
